Metabolic pathways in C
Biomethane production from sugar beet pulp under cocultivation with Clostridium cellulovorans and methanogens. Hisao Tomita, et al. AMB Express. 2019;9:28. PMC6379495, F5

Metabolic pathways in C. cellulovorans. The pathway of organic acid production with SBP (a) and Avicel (b) as a substrate

Text mining of the figure suggests these Homo sapiens genes: C5, C6
